Hydrogen Peroxide
Cricetulus griseus, Comparative Toxicogenomics Database, MeSH D006861

Hydrogen Peroxide results in decreased phosphorylation of protein:
- EIF4EBP1, RPS6 (PMID 12071973)
- AKT1 (PMID 19631197)
- EIF4E (PMID 9545260)

Hydrogen Peroxide results in increased activity of protein:
- MAPKAPK2 (PMID 12071973)
- ODC1 (PMID 1846307)
- TRPM2 (PMID 16933200)

Hydrogen Peroxide results in increased phosphorylation of protein:
- EEF2 (PMID 12071973)
- H2AX (PMID 18793623)

Hydrogen Peroxide results in decreased expression of mRNA:
- OGG1 (PMID 19631197)
- SOD2 (PMID 22253095)

Hydrogen Peroxide results in decreased expression of protein:
- OGG1 (PMID 19631197)
- SOD2 (PMID 22253095)

Interactions in context:
- butin inhibits the reaction [Hydrogen Peroxide results in decreased phosphorylation of AKT1 protein] (PMID 19631197)
- CAT protein inhibits the reaction [Hydrogen Peroxide results in increased activity of ODC1 protein] (PMID 1846307)
- Hydrogen Peroxide inhibits the reaction [EIF4G1 protein binds to EIF4E protein] (PMID 12071973)
- Hydrogen Peroxide promotes the reaction [EIF4EBP1 protein binds to EIF4E protein] (PMID 12071973)
- [Hydrogen Peroxide results in decreased phosphorylation of EIF4EBP1 protein] promotes the reaction [EIF4EBP1 protein binds to EIF4E protein] (PMID 12071973)
- ERCC1 protein affects the susceptibility to Hydrogen Peroxide (PMID 22007867)
- [ERCC4 protein binds to ERCC1 protein] which results in increased susceptibility to Hydrogen Peroxide (PMID 22007867)
- ERCC2 protein inhibits the reaction [arsenite results in increased abundance of Hydrogen Peroxide] (PMID 18602460)
- ERCC4 protein affects the susceptibility to Hydrogen Peroxide (PMID 22007867)
- morin inhibits the reaction [Hydrogen Peroxide results in increased phosphorylation of H2AX protein] (PMID 18793623)
- SB 203580 inhibits the reaction [Hydrogen Peroxide results in increased activity of MAPKAPK2 protein] (PMID 12071973)
- butin inhibits the reaction [Hydrogen Peroxide results in decreased expression of NFE2L2 protein] (PMID 22253095)
- Hydrogen Peroxide inhibits the reaction [butin affects the localization of and results in increased activity of NFE2L2 protein] (PMID 22253095)
- NFE2L2 protein affects the reaction [butin inhibits the reaction [Hydrogen Peroxide results in decreased expression of SOD2 protein]] (PMID 22253095)
- butin inhibits the reaction [Hydrogen Peroxide results in decreased expression of OGG1 mRNA] (PMID 19631197)
- butin inhibits the reaction [Hydrogen Peroxide results in decreased expression of OGG1 protein] (PMID 19631197)
- butin inhibits the reaction [Hydrogen Peroxide results in decreased expression of SOD2 mRNA] (PMID 22253095)
- butin inhibits the reaction [Hydrogen Peroxide results in decreased expression of SOD2 protein] (PMID 22253095)
- SOD2 protein affects the reaction [butin results in decreased susceptibility to Hydrogen Peroxide] (PMID 22253095)
- Flufenamic Acid inhibits the reaction [Hydrogen Peroxide results in increased activity of TRPM2 protein] (PMID 16933200)

Effects on cell and tissue processes:
- Hydrogen Peroxide affects actin filament organization, in Fibroblasts, Cell Line (PMID 7851416)
- Hydrogen Peroxide results in increased cell population proliferation, in Epithelial Cells, Cells, Cultured (PMID 1846307)
- 3,4',5-trimethoxystilbene inhibits the reaction [Hydrogen Peroxide results in increased DNA catabolic process], in CHO Cells (PMID 24075811)
- Hydrogen Peroxide results in increased DNA catabolic process, in CHO Cells (PMID 24075811)
- pterostilbene inhibits the reaction [Hydrogen Peroxide results in increased DNA catabolic process], in CHO Cells (PMID 24075811)
- Resveratrol inhibits the reaction [Hydrogen Peroxide results in increased DNA catabolic process], in CHO Cells (PMID 24075811)
- Hydrogen Peroxide results in increased DNA catabolic process, endonucleolytic, in Lung, Cell Line (PMID 36932276)
- Hydrogen Peroxide results in increased DNA modification, in CHO Cells (PMID 29289706)
- Hydrogen Peroxide results in decreased glutathione biosynthetic process, in Lung, Cell Line (PMID 24590062)
- Acetylcysteine inhibits the reaction [Hydrogen Peroxide affects positive regulation of protein kinase activity], in Fibroblasts, Cell Line (PMID 7851416)
- Hydrogen Peroxide affects positive regulation of protein kinase activity, in Fibroblasts, Cell Line (PMID 7851416)
- Hydrogen Peroxide results in increased positive regulation of reactive oxygen species biosynthetic process, in CHO Cells (PMID 29289706)
- Hydrogen Peroxide results in increased protein poly-ADP-ribosylation, in CHO Cells (PMID 29970481)
- N-(oxo-5,6-dihydrophenanthridin-2-yl)-N,N-dimethylacetamide hydrochloride inhibits the reaction [Hydrogen Peroxide results in increased protein poly-ADP-ribosylation], in CHO Cells (PMID 29970481)
- olaparib inhibits the reaction [Hydrogen Peroxide results in increased protein poly-ADP-ribosylation], in CHO Cells (PMID 29970481)
- talazoparib inhibits the reaction [Hydrogen Peroxide results in increased protein poly-ADP-ribosylation], in CHO Cells (PMID 29970481)
- Hydrogen Peroxide results in increased reactive oxygen species metabolic process, in CHO Cells (PMID 24075811)
- Hydrogen Peroxide results in increased reactive oxygen species metabolic process, in Lung, Cell Line (PMID 24590062)
- Hydrogen Peroxide affects response to oxidative stress, in Fibroblasts, Cell Line (PMID 7851416)
